fis1 (ZFIN:ZDB-GENE-050506-92)
GO-CAM causal activity model. Organism: Danio rerio.

Annotated activities:
- fis1 acts causally upstream of or within lipid homeostasis [PMID 27497958]
- fis1 has no recorded molecular function [GO_REF:0000015]